Ganglioside SB1a(d18:1(4E))
===========================

SwissLipids class SLM:000758380.
Synonyms: 3-O-sulfo-beta-D-galactosyl-(1->3)-N-acetyl-beta-D-galactosaminyl-(1->4)-(3-O-sulfo)-beta-D-galactosyl-(1->4)-beta-D-glucosyl-(1<->1')-ceramide(d18:1(4E))(2-)
Parent class: 3-O-sulfo-beta-D-galactosyl-(1->3)-N-acetyl-beta-D-galactosaminyl-(1->4)-(3-O-sulfo)-beta-D-galactosyl-(1->4)-beta-D-glucosyl-(11')-ceramide(2-)
Formula: C45H77N2O29S2R
SMILES: O[C@H]1[C@H](O[C@@H](O[C@@H]2[C@H]([C@H](O[C@@H]3[C@H](OS(=O)(=O)[O-])[C@H]([C@H](O[C@@H]4[C@H](O[C@@H](OC[C@@H]([C@@H](/C=C/CCCCCCCCCCCCC)O)NC(=O)*)[C@@H]([C@H]4O)O)CO)O[C@@H]3CO)O)O[C@H](CO)[C@@H]2O)NC(C)=O)[C@@H]([C@H]1OS(=O)(=O)[O-])O)CO
ChEBI: CHEBI:142172
Lipid structures in the class: 85